One subsystem of Human-GEM, a genome-scale metabolic model of Homo sapiens: 25 reactions and 59 genes.

- glucosylceramide pool + H2O -> ceramide pool + glucose in the lysosome. D-Glucosyl-N-acylsphingosine glucohydrolase (EC 3.2.1.45), encoded by GBA1. KEGG R01498.
- dehydroepiandrosterone sulfate + H2O -> dehydroepiandrosterone + H+ + sulfate in the cytosol. 3beta-Hydroxyandrost-5-en-17-one 3-sulfate sulfohydrolase (EC 3.1.6.2), encoded by STS. Rhea 19873; KEGG R03404; MetaNetX MNXR104605.
- H2O + SM pool -> ceramide pool + H+ + phosphocholine in the lysosome. Sphingomyelin cholinephosphohydrolase (EC 3.1.4.12), encoded by SMPD3 or SMPD2 or SMPD4 or SMPD1 or ENPP7. KEGG R02541.
- globoside + H2O -> globotriaosylceramide + N-acetylgalactosamine in the lysosome. beta-N-acetylhexosaminidase (globoside) (EC 3.2.1.52), encoded by HEXB or HEXD or HEXA. KEGG R05963.
- globotriaosylceramide + H2O -> galactose + LacCer pool in the lysosome. alpha-galactosidase (globotriaosylceramide) (EC 3.2.1.22), encoded by GLA and PSAP. PMID 8804427, 10838196. KEGG R05961.
- GM1 + H2O -> galactose + GM2 in the lysosome. beta-galactosidase (GM1) (EC 3.2.1.23), encoded by LCT and GLB1L and GLB1 and TMPPE. KEGG R06010.
- GM2 + GM2A -> GM2A-GM2 in the lysosome. GM2 ganglioside activator (GM2), encoded by GM2A.
- GM2A-GM2 + H2O -> GM2A + GM3 + N-acetylgalactosamine in the lysosome. beta-N-acetylhexosaminidase (GM2A-GM2) (EC 3.2.1.52), encoded by HEXB or HEXD or HEXA.
- GM3 + H2O -> LacCer pool + N-acetylneuraminate in the lysosome. exo-alpha-sialidase (GM3) (EC 3.2.1.18), encoded by NEU2 or NEU3 or NEU4 or NEU1. Rhea 47901; KEGG R05999.
- H2O + GM4 -> D-galactosyl-N-acylsphingosine + H+ + N-acetylneuraminate in the lysosome. Acylneuraminyl hydrolase (EC 3.2.1.18), encoded by NEU2 or NEU3 or NEU4 or NEU1. KEGG R04018; MetaNetX MNXR148512.
- D-galactosyl-N-acylsphingosine + PAPS -> H+ + PAP + sulfatide in the lysosome. 3'-Phosphoadenylylsulfate:galactosylceramide 3'-sulfotransferase (EC 2.8.2.11), encoded by GAL3ST1. KEGG R04017; MetaNetX MNXR148510.
- H2O + sulfatide -> D-galactosyl-N-acylsphingosine + H+ + sulfate in the lysosome. Sulfatide sulfohydrolase (EC 3.1.6.8), encoded by ARSD or ARSA or ARSL. KEGG R04856; MetaNetX MNXR149007.
- D-galactosyl-N-acylsphingosine + H2O -> ceramide pool + glucose in the lysosome. galactosylceramidase (D-galactosyl-N-acylsphingosine) (EC 3.2.1.46), encoded by GALC.
- H2O + psychosine -> galactose + sphingosine in the lysosome. galactosylceramidase (psychosine) (EC 3.2.1.46), encoded by GALC. PMID 8281145. MetaNetX MNXR206562.
- PAPS + psychosine <-> H+ + PAP + psychosine sulfate in the cytosol. 3'-Phosphoadenylylsulfate:galactosylsphingosine sulfotransferase (EC 2.8.2.11), encoded by GAL3ST1. PMID 1330860. Rhea 14137; KEGG R03700; MetaNetX MNXR188792.
- ceramide pool + UDP-galactose -> D-galactosyl-N-acylsphingosine + H+ + UDP in the cytosol. UDP-alpha-D-galactose:N-acylsphingosine D-galactosyltransferase (EC 2.4.1.47), encoded by UGT8. PMID 9125199, 423891. KEGG R01500; MetaNetX MNXR103717.
- D-galactosyl-N-acylsphingosine + UDP-galactose -> digalactosylceramide + H+ + UDP in the cytosol. D-galactosyl-N-acylsphingosine to digalactosylceramide conversion (EC 2.4.1.-), encoded by GLT8D1 or B4GALT7 or B4GALT1 or B4GALT2 or A4GNT or B4GALT6 or GLT8D2 or B4GALT4 or GCNT7 or GBGT1 or B4GALT5 or B4GALT3 or B3GALT2 or B4GALNT2 or MGAT5B or B3GALT1 or B3GALT5 or B3GLCT or POFUT4 or GLT6D1 or B3GNT9 or ALG1L2. PMID 7930586. KEGG R04016; MetaNetX MNXR96196.
- ceramide pool + UDP-galactose -> D-galactosyl-N-acylsphingosine + H+ + UDP in the Golgi apparatus. UDP-alpha-D-galactose:N-acylsphingosine D-galactosyltransferase (EC 2.4.1.47), encoded by UGT8. PMID 9125199, 423891. KEGG R01500; MetaNetX MNXR103717.
- D-galactosyl-N-acylsphingosine + UDP-galactose -> digalactosylceramide + H+ + UDP in the Golgi apparatus. D-galactosyl-N-acylsphingosine to digalactosylceramide conversion (EC 2.4.1.-), encoded by GLT8D1 or B4GALT7 or POMGNT1 or B4GALT1 or GALNT7 or B4GALT2 or A4GNT or B4GALT6 or PIGZ or GLT8D2 or B4GALT4 or GCNT7 or GBGT1 or B3GNT7 or B4GALT5 or B4GALT3 or B3GALT2 or STT3B or B4GALNT2 or B3GALT1 or POFUT3 or B4GALNT4 or B3GALT5 or FUT4 or POFUT4 or GLT6D1 or B3GNT9 or ALG1L2. PMID 7930586. KEGG R04016; MetaNetX MNXR189965.
- ceramide pool + UDP-galactose -> D-galactosyl-N-acylsphingosine + H+ + UDP in the endoplasmic reticulum. UDP-alpha-D-galactose:N-acylsphingosine D-galactosyltransferase (EC 2.4.1.47), encoded by UGT8. PMID 9125199, 423891. KEGG R01500; MetaNetX MNXR103717.
- glucosylceramide pool + UDP-galactose -> H+ + LacCer pool + UDP in the cytosol. glucosylceramide pool to LacCer pool conversion (EC 2.4.1.-), encoded by GLT8D1 or B4GALT7 or B4GALT1 or B4GALT2 or A4GNT or B4GALT6 or GLT8D2 or B4GALT4 or GCNT7 or GBGT1 or B4GALT5 or B4GALT3 or B3GALT2 or B4GALNT2 or B3GALT1 or FUT9 or B3GNT3 or B4GALNT4 or B3GALT5 or FUT4 or POFUT4 or GLT6D1 or B3GNT9 or ALG1L2. PMID 11172001. KEGG R03354; MetaNetX MNXR103718.
- ceramide pool + UDP-galactose -> D-galactosyl-N-acylsphingosine + H+ + UDP in the extracellular. N-Acylsphingosine Galactosyltransferase (EC 2.4.1.47), no gene assigned. PMID 423891, 9125199. MetaNetX MNXR103717.
- ceramide pool + UDP-galactose -> D-galactosyl-N-acylsphingosine + H+ + UDP in the nucleus. N-Acylsphingosine Galactosyltransferase (EC 2.4.1.47), no gene assigned. PMID 423891, 9125199. MetaNetX MNXR103717.
- PAPS + psychosine -> H+ + PAP + psychosine sulfate in the Golgi apparatus. Galactosylceramide Sulfotransferase (EC 2.8.2.11), encoded by GAL3ST1. PMID 1330860. Rhea 14137; KEGG R03700; MetaNetX MNXR188792.
- LacCer pool + PAPS -> lactosylceramide sulfate + PAP in the Golgi apparatus. Galactosylceramide Sulfotransferase (EC 2.8.2.11), encoded by GAL3ST1. PMID 1330860. MetaNetX MNXR103722.

Subsystem: Glycosphingolipid metabolism